Type: protein
Organism: Homo sapiens

Curated causal relations that act on it:
1. SYK (Tyrosine-protein kinase SYK) up-regulates the activity of [this protein] by phosphorylation.
  Evidence (PMID 26212014; Homo sapiens): Collectively, these data suggest that TNF induced tyrosine phosphorylation of Mule by Syk contributes to its E3 ligase activity.
2. AMBRA1 (Activating molecule in BECN1-regulated autophagy protein 1) up-regulates the activity of [this protein] by relocalization; regulator modified by phosphorylation:Ser1043.
  Evidence (PMID 30217973; Homo sapiens, HeLa cell): AMBRA1 regulates mitophagy at two critical steps. Upon mitophagy stimulation, AMBRA1 mediates the [this protein] E3 ubiquitin ligase translocation from cytosol to mitochondria (light blue). AMBRA1 acts as a cofactor for [this protein] E3 ubiquitin ligase activity, favouring its binding to its substrate MFN2 (and maybe other OMM substrates) and targeting it to the proteasome
3. Ub:E2 (complex: E2 conjugating enzyme, Ubiquitin) up-regulates the activity of [this protein] by ubiquitination.
  Evidence (PMID 34199813; Homo sapiens): The ubiquitination process is mediated sequentially by three classes of enzymes consisting of a Ub-activating enzyme E1, a Ub-conjugating enzyme E2, and a Ub ligase E3. Ub is first activated by E1 in an adenosine 5′-triphosphate (ATP)-dependent manner t

Regulated entity: HUWE1
Identifier: Q7Z6Z7
Protein name: E3 ubiquitin-protein ligase HUWE1